MNXR186942: protein-glutamine gamma-glutamyltransferase

Reaction: Protein-N6-5-glutamyl-serotonin (MNXM1101120) + NH4(+) (MNXM729302) = H(+) (MNXM1) + serotonin (MNXM357) + L-glutamine residue (MNXM729170)
Mass and charge balanced.
EC numbers: 2.3.2.13 (protein-glutamine gamma-glutamyltransferase)

The same reaction in each source database:
- ModelSEED rxn46566: Serotonin + Protein-L-glutamine = NH3 + Protein-N6-5-glutamyl-serotonin
